Relations of Homo sapiens MIR2052HG in Comparative Toxicogenomics Database, through Pathway Commons

MIR2052HG is affected by aflatoxin B1 [PMID 30157460]; propanal [PMID 26079696].